RAS triggering processes in cancer cells
Dynamic Multilevel Regulation of EGFR, KRAS, and MYC Oncogenes: Driving Cancer Cell Proliferation Through (Epi)Genetic and Post-Transcriptional/Translational Pathways. Mario Seres, et al. Cancers (Basel). 2025 Jan;17(2). PMC11763799, F3

RAS triggering processes in cancer cells. Activated RAS performs various functions in the cell that promote cancer development, such as cell cycle progression, inhibition of apoptosis, cell growth and metabolism and cell motility and migration, and supports the evasion of cancer cells from the immune system. PD-L1: programmed cell death ligand 1, MHC-1: major histocompatibility complex 1, IL: interleucin, CCL9: chemokine (C-C motif) ligand 9, CXCL3: chemokine (C-X-C motif) ligand 3, VEGFA: vascular endothelial growth factor A, RAS: rat sarcoma virus, IRF2: interferon regulatory factor 2, HIF-1: hypoxia-inducible factor 1, TTP: tristetraprolin, RAF: rapidly accelerated fibrosarcoma kinases, ERK: extracellular signal-regulated kinase, MAPK: mitogen-activated protein kinases, PI3K: phosphatidylinositol 3-kinase, AKT: protein kinase B, mTOR: mammalian target of rapamycin, p53: tumor suppressor protein, CDK4/6: cyclin-dependent kinase 4 and 6, MYC: myelocytoma proto-oncogene, FoxM1: forkhead box M1, GTP: guanosinetriphosphate, GDP: guanosine diphosphate. RAS activates the MAPK pathways, which activate the transcription of several transcription factors (FOS, JUN, ETS, MYC…) that support the proliferation of cancer cells. RAS also plays an important role in activating the PI3K-AKT (phosphatidylinositol 3-kinase/protein kinase B) signaling pathway, which supports oncogenic transcription through the NF-κB (Nuclear factor-kappa B) signaling pathway, prevents apoptosis by inhibiting the pro-apoptotic protein BAD (BCL2 associated agonist of cell death), and promotes tumor cell growth and metabolism through mTOR (mammalian target of rapamycin) [34]

Candidate Homo sapiens genes, from OCR of the figure and alias matching: IL6, CXCL3, CDK4, CDK6, MYC, FOXM1, IRF2, VEGFA, MTOR
